MNXR100721: Hydroxysteroid (17-beta) dehydrogenase 4

Reaction: 3alpha,7alpha,12alpha-trihydroxy-5beta-cholest-24-en-26-oyl-CoA (MNXM1103943) + NADP(+) (MNXM5) + H2O (WATER) = 3alpha,7alpha,12alpha-trihydroxy-24-oxo-5beta-cholestan-26-oyl-CoA (MNXM1104105) + 5 H(+) (MNXM1) + NADPH (MNXM738702)
Mass and charge balanced.
Compounds:
- 3alpha,7alpha,12alpha-trihydroxy-5beta-cholest-24-en-26-oyl-CoA (MNXM1103943; chebi:27505), C48H78N7O20P3S, charge 0, SMILES CC(=CCC[C@@H](C)[C@H]1CC[C@H]2[C@@H]3[C@H](O)C[C@@H]4C[C@H](O)CC[C@]4(C)[C@H]3C[C@H](O)[C@]12C)C(=O)SCCNC(=O)CCNC(=O)[C@H](O)C(C)(C)COP(=O)(O)OP(=O)(O)OC[C@H]1O[C@@H](N2C=NC3=C2N=CN=C3N)[C@H](O)[C@@H]1OP(=O)(O)O
- NADP(+) (MNXM5; chebi:58349), C21H25N7O17P3, charge -3, SMILES NC(=O)C1=CC=C[N+]([C@@H]2O[C@H](COP(=O)([O-])OP(=O)([O-])OC[C@H]3O[C@@H](N4C=NC5=C4N=CN=C5N)[C@H](OP(=O)([O-])[O-])[C@@H]3O)[C@@H](O)[C@H]2O)=C1
- H2O (WATER; mnx:WATER), H2O, charge 0, SMILES [H]O[H]
- 3alpha,7alpha,12alpha-trihydroxy-24-oxo-5beta-cholestan-26-oyl-CoA (MNXM1104105; chebi:58507), C48H74N7O21P3S, charge -4, SMILES CC(C(=O)CC[C@@H](C)[C@H]1CC[C@H]2[C@@H]3[C@H](O)C[C@@H]4C[C@H](O)CC[C@]4(C)[C@H]3C[C@H](O)[C@]12C)C(=O)SCCNC(=O)CCNC(=O)[C@H](O)C(C)(C)COP(=O)([O-])OP(=O)([O-])OC[C@H]1O[C@@H](N2C=NC3=C2N=CN=C3N)[C@H](O)[C@@H]1OP(=O)([O-])[O-]
- H(+) (MNXM1; mnx:PROTON), H, charge 1, SMILES [H+]
- NADPH (MNXM738702; chebi:57783), C21H26N7O17P3, charge -4, SMILES NC(=O)C1=CN([C@@H]2O[C@H](COP(=O)([O-])OP(=O)([O-])OC[C@H]3O[C@@H](N4C=NC5=C4N=CN=C5N)[C@H](OP(=O)([O-])[O-])[C@@H]3O)[C@@H](O)[C@H]2O)C=CC1

The same reaction in each source database:
- BiGG HSD17B4x_cho (Hydroxysteroid (17-beta) dehydrogenase 4): H+ + Nicotinamide adenine dinucleotide phosphate - reduced + 3alpha,7alpha,12alpha-Trihydroxy-5beta-24-oxocholestanoyl-CoA = H2O H2O + Nicotinamide adenine dinucleotide phosphate + 3alpha,7alpha,12alpha-Trihydroxy-5beta-cholest-24-enoyl-CoA
